SDK2
Organism: Homo sapiens
Identifier: Q58EX2
Protein name: Protein sidekick-2

Regulation collected from pathway and interaction resources:
CADM4 (Cell adhesion molecule 4) acts on SDK2 [Cellinker, Wojtowicz2020; PMID 32822567]
FSTL5 (Follistatin-related protein 5) acts on SDK2 [Cellinker, Wojtowicz2020; PMID 32822567]

Intercellular roles and location: adhesion, cell adhesion, cell surface, intracellular, plasma membrane, plasma membrane transmembrane, receptor, transmembrane